RHEA:76635: Mn(2+)(in) + n H(+)(out) = Mn(2+)(out) + n H(+)(in)

Left side:
- Mn(2+) [manganese(2+)] (inside): CHEBI:29035; formula Mn, charge 2; SMILES [Mn+2]
- n x H(+) [hydron] (outside): CHEBI:15378; formula H, charge 1; SMILES [H+]
Right side:
- Mn(2+) [manganese(2+)] (outside): CHEBI:29035; formula Mn, charge 2; SMILES [Mn+2]
- n x H(+) [hydron] (inside): CHEBI:15378; formula H, charge 1; SMILES [H+]
Reaction SMILES (left to right): [Mn+2].[H+].[H+].[H+].[H+].[H+]>>[Mn+2].[H+].[H+].[H+].[H+].[H+]
Status: approved, transport across a membrane, chemically balanced.
General form of 1 reaction(s):
- Mn(2+)(in) + H(+)(out) = Mn(2+)(out) + H(+)(in) (RHEA:73063)

Enzymes curated in Swiss-Prot (4 proteins, 4 organisms):
- Saccharomyces cerevisiae (strain ATCC 204508 / S288c) (Baker's yeast): GDT1, Divalent cation/proton antiporter GDT1 (P38301; experimental; PMID:36963491)
- Homo sapiens (Human): TMEM165, Putative divalent cation/proton antiporter TMEM165 (Q9HC07; curator inference; PMID:32047108)
- Mus musculus (Mouse): Tmem165, Putative divalent cation/proton antiporter TMEM165 (P52875; by similarity)
- Rattus norvegicus (Rat): Tmem165, Putative divalent cation/proton antiporter TMEM165 (Q4V899; by similarity)

Literature: PMID:36963491
